# 3-Hydroxylidocaine <=> 3-Hydroxymonoethylglycinexylidide
KEGG reaction R08297

Equation:
3-Hydroxylidocaine <=> 3-Hydroxymonoethylglycinexylidide

Compounds:
* 3-Hydroxylidocaine (C16560, C14H22N2O2)
* 3-Hydroxymonoethylglycinexylidide (C16572, C12H18N2O2)

Substrate-product pairs:
* 3-Hydroxylidocaine / 3-Hydroxymonoethylglycinexylidide (RC01349)

Pathways:
* Drug metabolism - cytochrome P450 (map00982)

Comment:
* unclear reaction
* incomplete reaction
